# F-type H+-transporting ATPase subunit delta
KEGG ortholog K02134
Symbol: ATPeF1D, ATP5D, ATP16

Pathways
Oxidative phosphorylation (map00190)
Metabolic pathways (map01100)
Thermogenesis (map04714)
Alzheimer disease (map05010)
Parkinson disease (map05012)
Amyotrophic lateral sclerosis (map05014)
Huntington disease (map05016)
Prion disease (map05020)
Pathways of neurodegeneration - multiple diseases (map05022)
Chemical carcinogenesis - reactive oxygen species (map05208)
Diabetic cardiomyopathy (map05415)

Modules
F-type ATPase, eukaryotes (M00158)

Diseases
ATP synthase deficiency (H01369)

Genes in model organisms
Homo sapiens (human): ATP5F1D
Mus musculus (house mouse): Atp5f1d
Drosophila melanogaster (fruit fly): ATPsyndelta
Caenorhabditis elegans (nematode): F58F12.1
Saccharomyces cerevisiae (budding yeast): ATP16
Arabidopsis thaliana (thale cress): AT5G47030
Rattus norvegicus (rat): Atp5f1d
Danio rerio (zebrafish): atp5f1d
Schizosaccharomyces pombe (fission yeast): atp16
Oryza sativa japonica (Japanese rice): 4343288

Cross-references
COG: COG0355
TC: 3.A.2.1

References
Jordan EM and Breen GA. Molecular cloning of an import precursor of the delta-subunit of the human mitochondrial ATP synthase complex. Biochim Biophys Acta 1130:123-6 (1992) PMID:1531933
